enterobactin biosynthesis

Organism: Escherichia coli K-12 MG1655
Source: EcoCyc 27.1

Reactions in order:
[2,3-dihydroxybenzoate biosynthesis]
1. chorismate <=> isochorismate (EC 5.4.4.2; ISOCHORSYN-RXN)
   enzyme: isochorismate synthase, encoded by entC (b0593); cofactors: Mg2+; Km chorismate 7 µM, isochorismate 5 µM, chorismate 14 µM; kcat chorismate 0.67 /s, chorismate 2.88 /s, isochorismate 1.8 /s; evidence: experimental, PMID 2536681, 4928016, 2684979, 2139795, 20079748. Note: The equilibrium constant for the reaction is 0.56, lying towards the side of chorismate [PMID 2139795].
   enzyme: isochorismate synthase, encoded by menF (b2265); cofactors: Mg2+; inhibited by 2-mercaptoethanol, N-ethylmaleimide, L-dithiothreitol; Km chorismate 166.9 µM, chorismate 192 µM, chorismate 195 µM, isochorismate 119 µM; kcat chorismate 0.35 /s, chorismate 1.33 /s; evidence: experimental, PMID 8764478, 9150206, 9795253, 17240978
2. H2O + isochorismate => pyruvate + (2S,3S)-2,3-dihydroxy-2,3-dihydrobenzoate (EC 3.3.2.1; ISOCHORMAT-RXN)
   enzyme: isochorismatase, encoded by entB (b0595); Km isochorismate 14.7 µM; evidence: experimental, PMID 2139796. Note: Isochorismatase activity was assayed with either a coupled assay using lactate dehydrogenase, or a coupled assay using 2,3-dihydro-2,3-dihycroxybenzoate dehydrogenase [PMID 2139796].
3. NAD+ + (2S,3S)-2,3-dihydroxy-2,3-dihydrobenzoate => H+ + NADH + 2,3-dihydroxybenzoate (EC 1.3.1.28; DHBDEHYD-RXN)
   enzyme: 2,3-dihydro-2,3-dihydroxybenzoate dehydrogenase, encoded by entA (b0596); Km NAD+ 2370 µM, (2S,3S)-2,3-dihydroxy-2,3-dihydrobenzoate 300 µM; kcat NAD+ 1.225 /s, (2S,3S)-2,3-dihydroxy-2,3-dihydrobenzoate 92.5 /s; evidence: experimental, PMID 4928016, 2521622, 2684979, 2144454, 25301558
4. H+ + ATP + 2,3-dihydroxybenzoate => diphosphate + 2,3-dihydroxybenzoyl adenylate (EC 2.7.7.58; DHBAMPLIG-RXN)
   part of the overall reaction 2,3-dihydroxybenzoate + a holo-[2,3-dihydroxybenzoyl-carrier protein] + ATP => a 2,3-dihydroxybenzoyl-[EntB aryl-carrier protein] + AMP + diphosphate
   enzyme: 2,3-dihydroxybenzoate-[aryl-carrier protein] ligase, encoded by entE (b0594); cofactors: Mg2+; inhibited by 2,3-dihydroxybenzohydroxamoyl adenylate (competitive), N-ethylmaleimide; evidence: experimental, PMID 216414, 2531000, 4337557, 136989, 18928302. Note: The equilibrium binding constant Kd of 2,3-dihydroxybenzoate to EntE is 7.3 µM [PMID 19699210].
5. an apo-[2,3-dihydroxybenzoyl-carrier protein] + coenzyme A => a holo-[2,3-dihydroxybenzoyl-carrier protein] + adenosine 3',5'-bisphosphate + H+ (EC 2.7.8.7; ENTDB-RXN)
   enzyme: phosphopantetheinyl transferase, encoded by entD (b0583); inhibited by enterobactin synthase component B; evidence: experimental, PMID 9214294, 9485415. Note: The reaction of EntD with EntB showed severe substrate inhibition which was relieved by the addition of 0.5 M NaCl to the reaction mixture [PMID 9214294].
6. 2,3-dihydroxybenzoyl adenylate + a holo-[2,3-dihydroxybenzoyl-carrier protein] => a 2,3-dihydroxybenzoyl-[EntB aryl-carrier protein] + AMP + H+ (EC 2.5.1; RXN0-6442)
   part of the overall reaction 2,3-dihydroxybenzoate + a holo-[2,3-dihydroxybenzoyl-carrier protein] + ATP => a 2,3-dihydroxybenzoyl-[EntB aryl-carrier protein] + AMP + diphosphate
   enzyme: 2,3-dihydroxybenzoate-[aryl-carrier protein] ligase, encoded by entE (b0594); cofactors: Mg2+; inhibited by 2,3-dihydroxybenzohydroxamoyl adenylate (competitive), N-ethylmaleimide; evidence: experimental, PMID 216414, 2531000, 4337557, 136989, 18928302. Note: The equilibrium binding constant Kd of 2,3-dihydroxybenzoate to EntE is 7.3 µM [PMID 19699210].
   follows step 4
7. L-serine + ATP + H+ => diphosphate + L-seryl-adenylate (ENTF-RXN)
   part of the overall reaction a tRNAsec + L-serine + ATP => L-seryl-tRNAsec + diphosphate + AMP
   enzyme: L-serine:tRNASec ligase (AMP-forming), encoded by serS (b0893); Km a tRNAsec 11.2 µM; evidence: experimental, PMID 2963963, 1939093
8. an apo-[EntF L-seryl-carrier protein] + coenzyme A => a holo-[EntF L-seryl-carrier protein] + adenosine 3',5'-bisphosphate + H+ (EC 2.7.8.7; RXN-15889)
   enzyme: phosphopantetheinyl transferase, encoded by entD (b0583); inhibited by enterobactin synthase component B; evidence: experimental, PMID 9214294, 9485415
9. a holo-[EntF L-seryl-carrier protein] + L-seryl-adenylate => a seryl-[EntF L-seryl-carrier protein] + AMP + H+ (RXN-15890)
   part of the overall reaction 6 ATP + 3 L-serine + 3 2,3-dihydroxybenzoate => 3 H+ + 6 diphosphate + 6 AMP + enterobactin
   enzyme: enterobactin synthase, encoded by entE (b0594) + entF (b0586) + entD (b0583) + entB (b0595); evidence: experimental, PMID 9485415, 9214294
   follows step 7
10. a 2,3-dihydroxybenzoyl-[EntB aryl-carrier protein] + a seryl-[EntF L-seryl-carrier protein] => a holo-[2,3-dihydroxybenzoyl-carrier protein] + an N-(2,3-dihydroxybenzoyl)-seryl-[EntF L-seryl-carrier protein] + H+ (RXN-15891)
   enzyme: 2,3-dihydroxybenzoyl-[EntB]:seryl-[EntF] 2,3-dihydroxybenzoate transferase, encoded by entF (b0586); evidence: experimental, PMID 1338974
   follows step 6
11. 3 N-(2,3-dihydroxybenzoyl)-seryl-[EntF L-seryl-carrier protein] => enterobactin + 3 holo-[EntF L-seryl-carrier protein] (ENTG-RXN)
   enzyme: enterobactin synthase, encoded by entF (b0586); evidence: experimental, PMID 2172214. Note: Aryl carrier protein activity was referred to in earlier literature as EntG activity [PMID 2172214] in reference to the bifunctional nature of holo-EntB dimer [PMID 9214294].  Domains with aryl carrier protein activity participate in enterobactin assembly. 2,3-Dihydroxybenzoyl-AMP producd by EntE and L-seryl-AMP produced by EntF become bound to the carrier proteins domains of EntB and EntF, respectively. Subsequent steps utilizing the activities of the four domains of EntF iteratively assemble enterobactin [PMID 9485415, 10375542].

Genes (12): entC, menF, entB, entA, entE, entD, serS, entF, acpT, acpS, thrS, alaS

Identifier: ENTBACSYN-PWY
Pathway class: Siderophore Biosynthesis
Part of: superpathway of chorismate metabolism
Sub-pathways: 2,3-dihydroxybenzoate biosynthesis
Linked pathways: coenzyme A -> coenzyme A biosynthesis I (bacteria); chorismate -> chorismate biosynthesis I; L-serine -> serine/threonine:Na+ symporter
Evidence: experimental
References: PMID 12040125

Summary:
General Background

Iron is an essential trace element. In the presence of oxygen, ferrous iron is oxidized to ferric iron which forms insoluble compounds, and is thus not available to organisms. As a result, the level of physiologically available iron can drop to far below 1 μM, and become growth-limiting for bacteria. To survive, many bacteria evolved specialized transport systems called siderophores, which can complex and retract ferric iron ions. The siderophores are low molecular mass compounds, and have been generally divided into three main types: catecholate-, hydroxamate-, and carboxylate-siderophores.

The siderophores, which have a very high and specific affinity for Fe3+, are excreted out of the cell and bind the metal extracellularly. The siderophore-metal complex is transported back into the cell through specific binding proteins present in the bacterial membrane. In Gram-negative bacteria, the binding protein transports the ferric-siderophore into the periplasm, where a second transporter transports it into the cytosol [PMID 12196166].

About This Pathway

Enterobactin is a catecholate siderophore produced almost exclusively by enterobacteria [PMID 4908639, 4908541, 3067977], although it has been reported in some Streptomyces species [PMID 11267771]. It is a cyclic compound made of three units of 2,3-dihydroxybenzoylserine joined in a cyclic structure by lactone linkages (only the δ-cis isomer of the ferric chelate is biologically active). Not only the cyclic molecule, but also the biosynthetic precursor 2,3-dihydroxy-N-benzoylserine and its linear dimer and trimer condensation products are able to transport iron into enterobacteria [PMID 2139424, 1831634].

Enterobactin is synthesized under iron-deficient conditions and excreted into the environment where it binds Fe(III) with high affinity and specificity. The ferrisiderophore complexes are taken up into the cell by specific transport components. Enterobactin synthesis is divided into two parts:

1) the conversion of chorismate to 2,3-dihydroxybenzoate

2) the synthesis of enterobactin from 2,3-dihydroxybenzoate and L-serine.

The second part of the pathway can be summarized in a single reactiom (EC 6.3.2.14):

6 ATP + 3 L-serine + 3 2,3-dihydroxybenzoate => 3 H+ + 6 diphosphate + 6 AMP + enterobactin

However, it is a rather complex process catalyzed by the different components of the non-ribosomal peptide synthase enterobactin synthase. The process starts with the activation of 2,3-dihydroxybenzoate, which is catalyzed by 2,3-dihydroxybenzoate-[aryl-carrier protein] ligase, encoded by entE [PMID 2531000] in the following reaction

H+ + ATP + 2,3-dihydroxybenzoate => diphosphate + 2,3-dihydroxybenzoyl adenylate

The product is transferred onto the aryl-carrier protein (ArCP) domain of the entB bi-functional protein [PMID 2139796, 9214294], where it is attached to the free thiol group of its cofactor, 4'-phosphopantetheine. The cofactor attachment is catalyzed by the phosphopantetheinyl transferase EntD protein (EntD).

L-serine is activated in a similar manner by the four-domain protein EntF, and then bound to the peptidyl-carrier protein domain of this protein. 

A different domain of EntF catalyzes the condensation of the activated serine and the activated 2,3-dihydroxybenzoate [PMID 9485415, 1826089], and then transfers the N-(2,3-dihydroxybenzoyl)-L-serine to the fourth domain of EntF, named the Te domain, which is responsible for the trimerization of three such moieties and the release of the trilactone enterobactin [PMID 10375542].
